# RUNX2 (RUNX family transcription factor 2)

Organism: Homo sapiens
Source: CollecTRI
Content: signed transcription factor to target gene interactions collected from curated and text-mined resources

Activated targets (108):
- PRKN (parkin RBR E3 ubiquitin protein ligase): ExTRI (sign from the factor's usual mode); PMID 17215250
- GJA1 (gap junction protein alpha 1): ExTRI, NTNU curated; PMID 23376077
- COL1A2 (collagen type I alpha 2 chain): ExTRI, NTNU curated, SIGNOR; PMID 11106645, 11331591, 19649655
- PTCH1 (patched 1): GEREDB; PMID 18262513
- TRAM2 (translocation associated membrane protein 2): GEREDB (sign from the factor's usual mode); PMID 17486635
- SDC4 (syndecan 4): GEREDB; PMID 19259985
- LGALS3 (galectin 3): ExTRI, NTNU curated, TFactS, TRRUST; PMID 18438928, 19020999
- NFATC2 (nuclear factor of activated T cells 2): ExTRI, GEREDB, NTNU curated; PMID 17103021
- ELANE (elastase, neutrophil expressed): SIGNOR, TRRUST; PMID 14594802
- TIMP1 (TIMP metallopeptidase inhibitor 1): ExTRI, NTNU curated; PMID 15051730
- ZFP64 (ZFP64 zinc finger protein): ExTRI, NTNU curated; PMID 18430783
- ATF6 (activating transcription factor 6): NTNU curated; PMID 22102412
- MMP9 (matrix metallopeptidase 9): ExTRI, GEREDB, NTNU curated; PMID 16166639, 19915614
- ACAN (aggrecan): ExTRI, GEREDB, NTNU curated; PMID 18319563, 23625810
- NOBOX (NOBOX oogenesis homeobox): ExTRI, NTNU curated (sign from the factor's usual mode); PMID 16720721, 23675497, 8995235
- FN1 (fibronectin 1): ExTRI, NTNU curated; PMID 19649655
- SHH (sonic hedgehog signaling molecule): GEREDB; PMID 18262513
- LRP5 (LDL receptor related protein 5): ExTRI, NTNU curated, TRRUST (sign from the factor's usual mode); PMID 21542013
- IHH (Indian hedgehog signaling molecule): ExTRI, NTNU curated, TRRUST; PMID 15107406, 21328448
- CYP19A1 (cytochrome P450 family 19 subfamily A member 1): ExTRI, GEREDB, NTNU curated; PMID 20231365
- ABCB1 (ATP binding cassette subfamily B member 1): ExTRI, NTNU curated; PMID 20197312
- BMP2 (bone morphogenetic protein 2): ExTRI, NTNU curated, SIGNOR; PMID 15765505
- RGS2 (regulator of G protein signaling 2): GEREDB; PMID 12746312, 18625716
- AMBN (ameloblastin): ExTRI, NTNU curated; PMID 11451945
- TCF7 (transcription factor 7): Pavlidis2021; PMID 20890621
- BIRC5 (baculoviral IAP repeat containing 5): ExTRI, NTNU curated (sign from the factor's usual mode); PMID 19949374
- SNAI3 (snail family transcriptional repressor 3): SIGNOR, TRRUST; PMID 22641097
- CDKN1B (cyclin dependent kinase inhibitor 1B): ExTRI, NTNU curated; PMID 22422618
- GLI1 (GLI family zinc finger 1): GEREDB; PMID 18262513
- SDC3 (syndecan 3): ExTRI, NTNU curated; PMID 19259985
- SDC1 (syndecan 1): ExTRI, NTNU curated; PMID 19259985
- FGF3 (fibroblast growth factor 3): ExTRI, NTNU curated; PMID 15136142
- KLK4 (kallikrein related peptidase 4): ExTRI, NTNU curated; PMID 22243224
- COL2A1 (collagen type II alpha 1 chain): GEREDB, SIGNOR; PMID 11331591, 16029574
- DMP1 (dentin matrix acidic phosphoprotein 1): ExTRI, GEREDB, NTNU curated; PMID 12369786, 17434448, 17950631
- EXT1 (exostosin glycosyltransferase 1): ExTRI, GEREDB, NTNU curated; PMID 19259985
- RUNX2 (RUNX family transcription factor 2): ExTRI, NTNU curated, SIGNOR; PMID 10215629, 11331591, 12112009, 12890574
- GPER1 (G protein-coupled estrogen receptor 1): ExTRI, NTNU curated (sign from the factor's usual mode); PMID 18625716
- HPSE (heparanase): GEREDB; PMID 19259985
- SMPD3 (sphingomyelin phosphodiesterase 3): ExTRI, GEREDB, NTNU curated; PMID 19250608
- COL10A1 (collagen type X alpha 1 chain): ExTRI, NTNU curated, TFactS; PMID 19116917, 21887706
- NELL1 (neural EGFL like 1): ExTRI, NTNU curated, TFactS; PMID 17042739, 21931789
- KLK3 (kallikrein related peptidase 3): ExTRI, NTNU curated, TRRUST; PMID 16237704
- KISS1R (KISS1 receptor): ExTRI, NTNU curated (sign from the factor's usual mode); PMID 18625716
- GNAS (GNAS complex locus): ExTRI, NTNU curated (sign from the factor's usual mode); PMID 16442859
- TWIST1 (twist family bHLH transcription factor 1): SIGNOR, TRRUST; PMID 22641097
- DHCR7 (7-dehydrocholesterol reductase): ExTRI, NTNU curated (sign from the factor's usual mode); PMID 19342447
- BCL2 (BCL2 apoptosis regulator): ExTRI, GEREDB, NTNU curated; PMID 17517365, 23073173
- MMP13 (matrix metallopeptidase 13): ExTRI, NTNU curated, SIGNOR, TFactS, TRRUST; PMID 10330183, 10671545, 10891395, 11641401, 11691923, 14982932, 15084595, 15564063, 16144844, 16166639, 16636074, 19121369 and 5 more
- LEF1 (lymphoid enhancer binding factor 1): ExTRI, NTNU curated, Pavlidis2021; PMID 19650108, 20890621
- SNAI2 (snail family transcriptional repressor 2): SIGNOR, TRRUST; PMID 22641097
- LPAR4 (lysophosphatidic acid receptor 4): ExTRI, NTNU curated (sign from the factor's usual mode); PMID 18625716
- DSPP (dentin sialophosphoprotein): ExTRI, NTNU curated, TFactS (sign from the factor's usual mode); PMID 12489178, 15980071, 20843790, 21677079
- MMP2 (matrix metallopeptidase 2): SIGNOR, TRRUST; PMID 22641097
- CLC (Charcot-Leyden crystal galectin): NTNU curated (sign from the factor's usual mode); PMID 11441910
- FGF18 (fibroblast growth factor 18): ExTRI, NTNU curated, Pavlidis2021; PMID 17158875
- FOSL1 (FOS like 1, AP-1 transcription factor subunit): ExTRI, NTNU curated; PMID 23159633
- PTHLH (parathyroid hormone like hormone): GEREDB; PMID 12952183, 18829534
- SOX9 (SRY-box transcription factor 9): GEREDB (sign from the factor's usual mode); PMID 16029574, 19341622
- TGFBR1 (transforming growth factor beta receptor 1): ExTRI, NTNU curated; PMID 16806744, 20093419
- SLPI (secretory leukocyte peptidase inhibitor): NTNU curated (sign from the factor's usual mode); PMID 23287548
- VCAN (versican): NTNU curated; PMID 19259985
- ENPP1 (ectonucleotide pyrophosphatase/phosphodiesterase 1): NTNU curated, SIGNOR, TFactS; PMID 19049325, 20803545
- BAX (BCL2 associated X, apoptosis regulator): ExTRI, NTNU curated; PMID 18223689
- PLAU (plasminogen activator, urokinase): TRRUST (sign from the factor's usual mode); PMID 18331818
- ALPL (alkaline phosphatase, biomineralization associated): NTNU curated, Pavlidis2021, SIGNOR; PMID 11331591, 15383550, 17352650, 18287524, 19259985, 23287548
- FGFR2 (fibroblast growth factor receptor 2): ExTRI, GEREDB, NTNU curated (sign from the factor's usual mode); PMID 15829502, 19259985, 22972545
- OSR2 (odd-skipped related transciption factor 2): ExTRI, NTNU curated (sign from the factor's usual mode); PMID 22542937
- TNFSF11 (TNF superfamily member 11): CytReg, ExTRI, NTNU curated, SIGNOR, TFactS (sign from the factor's usual mode); PMID 11331591, 11882458, 12773122, 16283360, 16598781, 16914731, 17053039, 17967138, 18814144, 21454810
- GNA13 (G protein subunit alpha 13): ExTRI, NTNU curated (sign from the factor's usual mode); PMID 18625716
- CSN2 (casein beta): ExTRI, NTNU curated (sign from the factor's usual mode); PMID 15798204
- PTTG1IP (PTTG1 interacting protein): ExTRI, NTNU curated; PMID 15190888
- IL1B (interleukin 1 beta): GEREDB (sign from the factor's usual mode); PMID 16549373
- SP7 (Sp7 transcription factor): ExTRI, NTNU curated, SIGNOR, TFactS, TRRUST; PMID 16574347, 18331818
- CYP11A1 (cytochrome P450 family 11 subfamily A member 1): ExTRI, NTNU curated (sign from the factor's usual mode); PMID 19342447
- AKT1 (AKT serine/threonine kinase 1): GEREDB; PMID 16679622
- CYP51A1 (cytochrome P450 family 51 subfamily A member 1): ExTRI, NTNU curated (sign from the factor's usual mode); PMID 19342447
- RARA (retinoic acid receptor alpha): GEREDB (sign from the factor's usual mode); PMID 1661301
- SMURF1 (SMAD specific E3 ubiquitin protein ligase 1): ExTRI, NTNU curated; PMID 23042144, 24631292
- GADD45B (growth arrest and DNA damage inducible beta): TFactS; PMID 16144844
- HAPLN1 (hyaluronan and proteoglycan link protein 1): ExTRI, NTNU curated, TFactS; PMID 20339004
- PIP (prolactin induced protein): ExTRI, NTNU curated, TRRUST (sign from the factor's usual mode); PMID 21809344
- CEBPD (CCAAT enhancer binding protein delta): ExTRI, GEREDB, NTNU curated (sign from the factor's usual mode); PMID 10801838, 19179305
- MMP14 (matrix metallopeptidase 14): ExTRI, NTNU curated (sign from the factor's usual mode); PMID 14667142
- PTH (parathyroid hormone): TRRUST (sign from the factor's usual mode); PMID 11814673
- THBS1 (thrombospondin 1): ExTRI, NTNU curated; PMID 23846726
- SOST (sclerostin): ExTRI, NTNU curated; PMID 14739291
- FGFR3 (fibroblast growth factor receptor 3): ExTRI, GEREDB, NTNU curated; PMID 19259985
- VEGFA (vascular endothelial growth factor A): ExTRI, GEREDB, NTNU curated, SIGNOR, TRRUST; PMID 15107836, 16166639, 19509297, 19915614, 21793044, 22351759, 22641097, 22828990
- TAFAZZIN (tafazzin, phospholipid-lysophospholipid transacylase): ExTRI (sign from the factor's usual mode); PMID 12529404
- SDC2 (syndecan 2): ExTRI, NTNU curated; PMID 19259985
- SPP1 (secreted phosphoprotein 1): ExTRI, GEREDB, NTNU curated, SIGNOR, TFactS; PMID 11331591, 14506237, 16195230, 16670084, 18410224, 19259985, 19649655, 19903460, 19915614, 20713445, 21455926, 23644099 and 1 more
- PTTG1 (PTTG1 regulator of sister chromatid separation, securin): ExTRI, NTNU curated; PMID 15190888
- IL11 (interleukin 11): GEREDB; PMID 14702386
- GPC1 (glypican 1): NTNU curated; PMID 19259985
- NEU2 (neuraminidase 2): ExTRI, NTNU curated; PMID 23068092
- AR (androgen receptor): TRRUST (sign from the factor's usual mode); PMID 24648349
- IBSP (integrin binding sialoprotein): DoRothEA-A, ExTRI, GEREDB, HTRI, NTNU curated, Pavlidis2021, TRRUST; PMID 10027904, 11283267, 12750290, 14667142, 16000302, 17352650, 17956871, 18459139, 19324883, 20947160, 22492284, 23485603
- VEGFC (vascular endothelial growth factor C): SIGNOR, TRRUST; PMID 22641097
- PTGS2 (prostaglandin-endoperoxide synthase 2): ExTRI, NTNU curated, TFactS (sign from the factor's usual mode); PMID 16476583, 22713854
- TG (thyroglobulin): ExTRI, NTNU curated; PMID 20375239
- FGF10 (fibroblast growth factor 10): ExTRI, NTNU curated (sign from the factor's usual mode); PMID 22972545
- ADGRG2 (adhesion G protein-coupled receptor G2): ExTRI, NTNU curated (sign from the factor's usual mode); PMID 18625716
- ODAM (odontogenic, ameloblast associated): GEREDB; PMID 20665536
- SMAD6 (SMAD family member 6): TFactS; PMID 17215250
- COL1A1 (collagen type I alpha 1 chain): ExTRI, NTNU curated, SIGNOR; PMID 11106645, 11331591, 23159876, 24404380
- BGLAP (bone gamma-carboxyglutamate protein): ExTRI, NTNU curated, SIGNOR, TFactS; PMID 10088730, 10440929, 10660618, 10759426, 11331591, 11668178, 11681994, 11882458, 11893738, 12110689, 12151083, 12270142 and 42 more
- CSF2 (colony stimulating factor 2): ExTRI, NTNU curated (sign from the factor's usual mode); PMID 22032690

Repressed targets (21):
- AXIN2 (axin 2): ExTRI, GEREDB, NTNU curated; PMID 19585539, 23300083
- CCN2 (cellular communication network factor 2): ExTRI, NTNU curated; PMID 21986102
- CCNE1 (cyclin E1): ExTRI, NTNU curated; PMID 14500368
- CDKN1A (cyclin dependent kinase inhibitor 1A): ExTRI, GEREDB, NTNU curated; PMID 12391164, 15107836, 17438369, 19179305, 21913213
- CEBPA (CCAAT enhancer binding protein alpha): GEREDB, NTNU curated; PMID 19179305
- CSF1R (colony stimulating factor 1 receptor): ExTRI, NTNU curated; PMID 19179305
- ESR1 (estrogen receptor 1): DoRothEA-A, ExTRI, HTRI, NTNU curated, TFactS, TRRUST; PMID 17350616
- FSHB (follicle stimulating hormone subunit beta): ExTRI, GEREDB, NTNU curated; PMID 20357224
- GDF10 (growth differentiation factor 10): ExTRI, NTNU curated; PMID 22537242
- GFI1 (growth factor independent 1 transcriptional repressor): GEREDB, NTNU curated; PMID 19179305
- HBEGF (heparin binding EGF like growth factor): ExTRI, NTNU curated; PMID 24136232
- INS (insulin): GEREDB; PMID 15368363
- MGP (matrix Gla protein): ExTRI, GEREDB, NTNU curated; PMID 19306294, 19896523
- MPO (myeloperoxidase): NTNU curated; PMID 19179305
- NR2F2 (nuclear receptor subfamily 2 group F member 2): ExTRI, NTNU curated; PMID 22493443
- OSR1 (odd-skipped related transcription factor 1): ExTRI, NTNU curated; PMID 18804520
- RUNX1 (RUNX family transcription factor 1): ExTRI, NTNU curated; PMID 22713854
- SPOCK1 (SPARC (osteonectin), cwcv and kazal like domains proteoglycan 1): GEREDB; PMID 18313048
- TERT (telomerase reverse transcriptase): ExTRI, NTNU curated; PMID 17352650
- TNFAIP6 (TNF alpha induced protein 6): ExTRI, NTNU curated; PMID 22713854
- TSHR (thyroid stimulating hormone receptor): GEREDB; PMID 18381576
